Pentose phosphate pathway in Rhodopseudomonas palustris (strain ATCC BAA-98 / CGA009)

Class: Carbohydrate degradation

Sub-pathway: D-ribose 5-phosphate from D-ribulose 5-phosphate (non-oxidative stage)
Step 1 of 1: Ribose-5-phosphate isomerase A, gene rpiA (RPA1981), UniProt Q6N8C3, EC 5.3.1.6
  aldehydo-D-ribose 5-phosphate = D-ribulose 5-phosphate [RHEA:14657]
  Evidence for the pathway: by sequence model
